References for The Plasma Membrane Organizing Center, Eisosome (Eisosome) Family (TC 8.A.148)

Aguilar, P.S., F. Fröhlich, M. Rehman, M. Shales, I. Ulitsky, A. Olivera-Couto, H. Braberg, R. Shamir, P. Walter, M. Mann, C.S. Ejsing, N.J. Krogan, and T.C. Walther. (2010). A plasma-membrane E-MAP reveals links of the eisosome with sphingolipid metabolism and endosomal trafficking. Nat Struct Mol Biol 17: 901-908.
Douglas, L.M. and J.B. Konopka. (2014). Fungal membrane organization: the eisosome concept. Annu. Rev. Microbiol. 68: 377-393.
Douglas, L.M., H.X. Wang, and J.B. Konopka. (2013). The MARVEL domain protein Nce102 regulates actin organization and invasive growth of Candida albicans. mBio 4: e723-72313.
Yang, Q. and F. Kempken. (2020). The Composition and the Structure of MCC/Eisosomes in. Front Microbiol 11: 2115.
Young, M.E., T.S. Karpova, B. Brügger, D.M. Moschenross, G.K. Wang, R. Schneiter, F.T. Wieland, and J.A. Cooper. (2002). The Sur7p family defines novel cortical domains in Saccharomyces cerevisiae, affects sphingolipid metabolism, and is involved in sporulation. Mol. Cell Biol. 22: 927-934.
Zhang, X., R.L. Lester, and R.C. Dickson. (2004). Pil1p and Lsp1p negatively regulate the 3-phosphoinositide-dependent protein kinase-like kinase Pkh1p and downstream signaling pathways Pkc1p and Ypk1p. J. Biol. Chem. 279: 22030-22038.